Arginine and proline metabolism in Plasmodium vivax Sal-1
Subsystem of iAM_Pv461, a genome-scale metabolic model of Plasmodium vivax Sal-1. It holds 14 reactions and 7 genes.
The model file names no subsystems; reactions are grouped by the subsystem or pathway that their identifiers have in BiGG, VMH, KEGG or MetaCyc, so a group may be only a fragment of its pathway.

1. 2-keto-4-methylthiobutyrate transamination (UNK4)
   2-keto-4-methylthiobutyrate + L-Tyrosine => 3-(4-Hydroxyphenyl)pyruvate + L-Methionine  (cytosol)
   Genes: PVX_003655

2. Carbamoyl-phosphate synthase (glutamine-hydrolysing) (CBPS), EC 6.3.5.5
   2 ATP + L-Glutamine + H2O + Bicarbonate => 2 ADP + Carbamoyl phosphate + L-Glutamate + 2 H+ + Phosphate  (cytosol)
   Genes: PVX_122240
   Rhea 18635, 18633; KEGG R00575; MetaNetX MNXR96485

3. 2-keto-4-methylthiobutyrate transamination (UNK3), EC 2.6.1.57, 2.6.1.5
   2-keto-4-methylthiobutyrate + L-Glutamate => 2-Oxoglutarate + L-Methionine  (cytosol)
   Genes: PVX_003655
   Rhea 25799, 25797; KEGG R07396; MetaNetX MNXR95923

4. L erythro 4 Hydroxyglutamate2 oxoglutarate aminotransferase (EHGLAT), EC 2.6.1.23
   2-Oxoglutarate + L erythro 4 Hydroxyglutamate => 4 Hydroxy 2 oxoglutarate + L-Glutamate  (cytosol)
   Genes: PVX_003655
   MetaNetX MNXR97908

5. Ornithine transaminase (ORNTA), EC 2.6.1.13
   2-Oxoglutarate + Ornithine <=> L-Glutamate 5-semialdehyde + L-Glutamate  (cytosol)
   Genes: PVX_113600
   Rhea 25163, 25161; KEGG R00667; MetaNetX MNXR102220

6. L-glutamate 5-semialdehyde dehydratase (spontaneous) (G5SADs)
   L-Glutamate 5-semialdehyde <=> 1-Pyrroline-5-carboxylate + H2O + H+  (cytosol)
   Rhea 28237, 28234; KEGG R03314; MetaNetX MNXR99897

7. Pyrroline-5-carboxylate reductase(nadh) (P5CRx), EC 1.5.1.2, 1.5.99.8
   1-Pyrroline-5-carboxylate + 2 H+ + NADH <=> NAD+ + L-Proline  (cytosol)
   Genes: PVX_114870
   Rhea 14106, 14105; KEGG R01248; MetaNetX MNXR102303

8. Pyrroline-5-carboxylate reductase (P5CR), EC 1.5.1.2
   1-Pyrroline-5-carboxylate + 2 H+ + NADPH <=> NADP+ + L-Proline  (cytosol)
   Genes: PVX_114870
   Rhea 14111, 14112; KEGG R01251; MetaNetX MNXR102302

9. N-acetylglutamate synthase (ACGS), EC 2.3.1.1
   Acetyl-CoA + L-Glutamate => N-Acetyl-L-glutamate + CoA + H+  (cytosol)
   Genes: PVX_081310
   Rhea 24295, 24292; KEGG R00259; MetaNetX MNXR95259

10. Ornithine Decarboxylase (ORNDC), EC 4.1.1.17
   H+ + Ornithine => CO2 + Putrescine  (cytosol)
   Genes: PVX_111070
   Rhea 22964, 22967; KEGG R00670; MetaNetX MNXR102209

11. Spermidine synthase (SPMS), EC 2.5.1.16
   S-Adenosylmethioninamine + Putrescine => 5-Methylthioadenosine + H+ + Spermidine  (cytosol)
   Genes: PVX_092065
   Rhea 12724, 12721; KEGG R01920; MetaNetX MNXR95860

12. Adenosylmethionine decarboxylase (ADMDC), EC 4.1.1.50
   S-Adenosyl-L-methionine + H+ => S-Adenosylmethioninamine + CO2  (cytosol)
   Genes: PVX_111070
   Rhea 15982, 15983; KEGG R00178; MetaNetX MNXR95455

13. Trans-4-Hydroxy-L-proline:NAD+ 5-oxidoreductase Arginine and proline metabolism EC:1.5.1.2 (HPROx), EC 1.5.1.12
   Trans 4 Hydroxy L proline + NAD+ <=> L 1 Pyrroline 3 hydroxy 5 carboxylate + 2 H+ + NADH  (cytosol)
   Genes: PVX_114870
   KEGG R03291; MetaNetX MNXR100698

14. L hydroxyproline reductase  NADP (HPROb), EC 1.5.1.2, 1.5.1.12
   L 1 Pyrroline 3 hydroxy 5 carboxylate + 2 H+ + NADPH <=> Trans 4 Hydroxy L proline + NADP+  (cytosol)
   Genes: PVX_114870
   KEGG R03293; MetaNetX MNXR100699